# Benznidazole (USAN/INN)
KEGG drug D02489
Also called: Radanil (TN); Rochagan (TN)

## Properties
- Formula: C12H12N4O3
- Exact mass: 260.0909
- Mol weight: 260.25

## Efficacy
- Antiprotozoal

## Class
- Antiparasitic
- DG01884  Imidazole antiprotozoal

## Classification
- Anatomical Therapeutic Chemical (ATC) classification > P ANTIPARASITIC PRODUCTS, INSECTICIDES AND REPELLENTS > P01 ANTIPROTOZOALS > P01C AGENTS AGAINST LEISHMANIASIS AND TRYPANOSOMIASIS > P01CA Nitroimidazole derivatives > P01CA02 Benznidazole
- USP drug classification > Antiparasitics > Antiprotozoals > Benznidazole
- Drug groups > Antiparasitic > DG01884  Imidazole antiprotozoal
- Antimicrobials > Antiparasitics > Agents against Leishmaniasis and Trypanosomiasis > Nitroimidazole derivatives
- New drug approvals in the USA [br08319.html] > New molecular entities and new therapeutic biological products
- New drug approvals in the USA, Europe and Japan [br08328.html] > Approval dates by FDA, EMA and PMDA

## Comment
- Nitroimidazole derivative
- Treatment of Chagas' Disease
- ATC code: P01CA02
- Product: D02489<US>

## Cross-references
- CAS: 22994-85-0
- PubChem: 17396667
- ChEBI: 133833
- LigandBox: D02489
- J-GLOBAL: J2.765K
